Text mining of the figure suggests these Homo sapiens genes: SFTPA1, TNFSF14, COP1, MYB

Caption: COP1 acts as a central repressor in light signaling pathway by interacting directly with photoreceptors to mediate different light-regulated plant developmental processes. (A) In darkness, nuclear localized COP1 targets positive regulators, such as transcription factors HY5 and R2R3 MYBs, for ubiquitination and subsequent protein degradation through a 26S proteasome pathway. (B) In visible light, interaction with activated photoreceptors repress function of COP1 that is subsequently exported from nucleus allowing nuclear-localized transcription factors to accumulate and induce gene expression in light-regulated processes. The expression of structural flavonoid genes is directly regulated by R2R3 MYB transcription factors which may be regulated by bZIP transcription factor such as HY5. During the process, photoreceptors are ubiquitinated by COP1 and targeted for degradation (Lau and Deng, ).
Paper: Light-controlled flavonoid biosynthesis in fruits. Laura Zoratti, et al. Front Plant Sci. 2014;5:534. PMC4191440, F3
Pathway figure: COP1 acts as a central repressor in light signaling pathway by interacting directly with photoreceptors to mediate different light-regulated plant developmental processes
